Enzyme: Ret
Organism: Mus musculus
Source: iPTMnet
Note: the organism is that of the substrates

Substrates (phosphorylation sites) (1):
- Ret (ret proto-oncogene): Y1063 (UniProt); PMID 14607833
